TBC1D3F (TBC1 domain family, member 3F)
Signalling relations curated in SPIKE. Organism: Homo sapiens.

Interacts with: YWHAE (Y2H) [PMID 20936779]